Curated chemical-gene interactions, Comparative Toxicogenomics Database
Organism: Mus musculus

Effects on cell and tissue processes:
- the compound results in increased membrane lipid catabolic process, in Kidney Cortex (PMID 12087566)
- the compound results in increased membrane lipid catabolic process, in Kidney Tubules, Proximal (PMID 12087566)

Compound: ferric gluconate (MeSH C035552)
